GDP-Ras
Signalling relations curated in SPIKE. Organism: Homo sapiens.

Complex with members: Ras GTPases
Upstream: GTP-Ras activates (+) GDP-Ras, acting on Ras GTPases [Nasir-ud-Din 2009, PMID 19718661]
Downstream: GDP-Ras activates (+) GTP-Ras, acting on Ras GTPases [Dunn 2005, PMID 15746962]